Curated chemical-gene interactions, Comparative Toxicogenomics Database
Organism: Homo sapiens

The compound results in increased expression of mRNA:
- CXCL8, MMP9, TNF (PMID 22952646)

The compound results in increased secretion of protein:
- ENPP2 (PMID 22952646)

The compound results in increased expression of protein:
- MMP9 (PMID 22952646)

Interactions in context:
- the compound results in increased cleavage of and results in increased activity of PPP3CA protein (PMID 22952646)

Compound: 1,2,3-trichloropropane (MeSH C009536)
